# TMEM78
Organism: Homo sapiens
Identifier: Q5T7P6
Protein name: Transmembrane protein 78

Regulation collected from pathway and interaction resources:
- FOXP3 (Forkhead box protein P3) regulates transcription of TMEM78 [HTRIdb; PMID 20554955]

Intercellular roles and location: transmembrane